Type: protein
Organism: Homo sapiens

Targets:
- [this protein] down-regulates the activity of AKT (protein family) (indirect). PMID 19357233
- [this protein] up-regulates the activity of ACVR2B by binding. PMID 11459935

Regulator: MSTN
Identifier: O14793
Protein name: Growth/differentiation factor 8